EC 1.11.1.21: catalase-peroxidase (BRENDA) (part 5 of 7)
Reaction: 2 H2O2

Kapetanaki, S.M.; Chouchane, S.; Yu, S.; Magliozzo, R.S.; Schelvis, J.P. Resonance Raman spectroscopy of Compound II and its decay in Mycobacterium tuberculosis catalase-peroxidase KatG and its isoniazid resistant mutant S315T (2005), J. Inorg. Biochem., 99, 1401-1406.
Organisms: Mycobacterium tuberculosis
Substrates and products: 3-chloro-peroxybenzoic acid -> ?; peroxyacetic acid -> ?
Cofactors: heme
Variants: S315T (isoniazid resistant mutant)
Names used: KatG

Carpena, X.; Loprasert, S.; Mongkolsuk, S.; Switala, J.; Loewen, P.C.; Fita, I. Catalase-peroxidase KatG of Burkholderia pseudomallei at 1.7A resolution (2003), J. Mol. Biol., 327, 475-489.
Organisms: Burkholderia pseudomallei
Protein: katG (Q939D2)
Cofactors: heme
Metals and ions: Na+ (the enzyme possesses one Na+ per subunit)
Subunits: homodimer (x-ray crystallography)
Crystal structure: hanging drop vapor diffusion method, using 16-20% (w/v) PEG 4K, 20% (v/v) 2-methyl-2,4-pentanediol and 0.1 M sodium citrate pH 5.6, at 20°C
Cloning: expressed in Escherichia coli strain UM262
Application: medicine (the enzyme responsible for the activation of isoniazid as an antibiotic)
Names used: KatG

Heym, B.; Alzari, P.M.; Honore, N.; Cole, S.T. Missense mutations in the catalase-peroxidase gene, katG, are associated with isoniazid resistance in Mycobacterium tuberculosis (1995), Mol. Microbiol., 15, 235-245.
Organisms: Mycobacterium tuberculosis, Mycobacterium tuberculosis H37Rv
Substrates and products: 2,2'-azino-bis(3-ethylbenzthiazoline-6-sulfonic acid) + H2O2 -> oxidized 2,2'-azino-bis(3-ethylbenzthiazoline-6-sulfonic acid) + H2O [Mycobacterium tuberculosis, Mycobacterium tuberculosis H37Rv]; H2O2 -> O2 + H2O [Mycobacterium tuberculosis, Mycobacterium tuberculosis H37Rv]; o-dianisidine + H2O2 -> oxidized o-dianisidine + H2O [Mycobacterium tuberculosis, Mycobacterium tuberculosis H37Rv]
Cofactors: heme [Mycobacterium tuberculosis]
Variants: L587M (the mutant has wild type-like strong catalase and peroxidase activities) [Mycobacterium tuberculosis]; R463L (the mutant has wild type-like strong catalase and peroxidase activities) [Mycobacterium tuberculosis]; S315T (the mutant has weak catalase and barely detectable peroxidase activities) [Mycobacterium tuberculosis]; T275P (the mutant has very low catalase activity) [Mycobacterium tuberculosis]
Application: medicine (the toxicity of the anti-tuberculosis drug isoniazid is mediated by catalase-peroxidase) [Mycobacterium tuberculosis]
Names used: KatG [Mycobacterium tuberculosis]

Rouse, D.A.; DeVito, J.A.; Li, Z.; Byer, H.; Morris, S.L. Site-directed mutagenesis of the katG gene of Mycobacterium tuberculosis: effects on catalase-peroxidase activities and isoniazid resistance (1996), Mol. Microbiol., 22, 583-592.
Organisms: Mycobacterium tuberculosis, Mycobacterium tuberculosis H37Rv
Substrates and products: 2,2'-azino-bis(3-ethylbenzthiazoline-6-sulfonic acid) + H2O2 -> oxidized 2,2'-azino-bis(3-ethylbenzthiazoline-6-sulfonic acid) + H2O [Mycobacterium tuberculosis, Mycobacterium tuberculosis H37Rv]; H2O2 -> O2 + H2O [Mycobacterium tuberculosis, Mycobacterium tuberculosis H37Rv]
Cofactors: heme [Mycobacterium tuberculosis]
Variants: A350T (the catalase and peroxidase activities and isoniazid sensitivity is similar to the wild type enzyme) [Mycobacterium tuberculosis]; D381G (the mutant shows no catalase activity) [Mycobacterium tuberculosis]; H108Q (the mutant shows no catalase activity) [Mycobacterium tuberculosis]; H270Q (the mutant shows no catalase activity) [Mycobacterium tuberculosis]; L148R (the mutant shows no catalase activity) [Mycobacterium tuberculosis]; L587M (the catalase and peroxidase activities and isoniazid sensitivity is similar to the wild type enzyme) [Mycobacterium tuberculosis]; N138S (the KatG level of the mutant is 30% of wild type level, the mutant shows a 90% reduction in peroxidase activity) [Mycobacterium tuberculosis]; R104L (mutant with reduced enzymatic activity) [Mycobacterium tuberculosis]; R463G (the catalase and peroxidase activities and isoniazid sensitivity is similar to the wild type enzyme) [Mycobacterium tuberculosis]; R463L (the catalase and peroxidase activities and isoniazid sensitivity is similar to the wild type enzyme) [Mycobacterium tuberculosis]; S140N (the catalase and peroxidase activities and isoniazid sensitivity is similar to the wild type enzyme) [Mycobacterium tuberculosis]; S315T (the KatG level of the mutant is 90% of wild type level, the mutant shows 60% peroxidase and 40% catalase activity compared to the wild type enzyme) [Mycobacterium tuberculosis]; T275P (the mutant shows no catalase activity) [Mycobacterium tuberculosis]; W321G (the KatG level of the mutant is 40% of wild type level, the mutant shows a 70% reduction in peroxidase and catalase activities) [Mycobacterium tuberculosis]
Cloning: expressed in Escherichia coli JM109 cells and in Mycobacterium bovis BCG [Mycobacterium tuberculosis]
Names used: KatG [Mycobacterium tuberculosis]

Deemagarn, T.; Wiseman, B.; Carpena, X.; Ivancich, A.; Fita, I.; Loewen, P.C. Two alternative substrate paths for compound I formation and reduction in catalase-peroxidase KatG from Burkholderia pseudomallei (2007), Proteins Struct. Funct. Bioinform., 66, 219-228.
Organisms: Burkholderia pseudomallei
Protein: katG (Q939D2)
Substrates and products: 2,2'-azino-bis(3-ethylbenzthiazoline-6-sulfonic acid) + H2O2 -> oxidized 2,2'-azino-bis(3-ethylbenzthiazoline-6-sulfonic acid) + H2O; H2O2 -> O2 + H2O
Cofactors: heme
KM: 0.0055 mM for 2,2'-azino-bis(3-ethylbenzthiazoline-6-sulfonic acid) (mutant enzyme R108A/W111F/D141A, peroxidase activity, at pH 4.5 and 25°C); 0.0092 mM for 2,2'-azino-bis(3-ethylbenzthiazoline-6-sulfonic acid) (mutant enzyme D141N, peroxidase activity, at pH 4.5 and 25°C); 0.024 mM for 2,2'-azino-bis(3-ethylbenzthiazoline-6-sulfonic acid) (mutant enzyme R108A/W111F, peroxidase activity, at pH 4.5 and 25°C); 0.03 mM for 2,2'-azino-bis(3-ethylbenzthiazoline-6-sulfonic acid) (mutant enzyme D141A, peroxidase activity, at pH 4.5 and 25°C); 0.07 mM for 2,2'-azino-bis(3-ethylbenzthiazoline-6-sulfonic acid) (mutant enzyme D141E, peroxidase activity, at pH 4.5 and 25°C); 0.07 mM for 2,2'-azino-bis(3-ethylbenzthiazoline-6-sulfonic acid) (mutant enzyme R108A/D141A, peroxidase activity, at pH 4.5 and 25°C); 0.09 mM for H2O2 (mutant enzyme D141N, peroxidase activity, at pH 4.5 and 25°C); 0.12 mM for H2O2 (mutant enzyme D141E, peroxidase activity, at pH 4.5 and 25°C); 0.14 mM for 2,2'-azino-bis(3-ethylbenzthiazoline-6-sulfonic acid) (wild type enzyme, peroxidase activity, at pH 4.5 and 25°C); 0.19 mM for H2O2 (mutant enzyme D141A, peroxidase activity, at pH 4.5 and 25°C); 0.27 mM for H2O2 (mutant enzyme R108A/D141A, peroxidase activity, at pH 4.5 and 25°C); 0.31 mM for H2O2 (wild type enzyme, peroxidase activity, at pH 4.5 and 25°C); 0.41 mM for 2,2'-azino-bis(3-ethylbenzthiazoline-6-sulfonic acid) (mutant enzyme R108A, peroxidase activity, at pH 4.5 and 25°C); 0.5 mM for H2O2 (mutant enzyme R108A, peroxidase activity, at pH 4.5 and 25°C); 0.55 mM for 2,2'-azino-bis(3-ethylbenzthiazoline-6-sulfonic acid) (mutant enzyme R108K, peroxidase activity, at pH 4.5 and 25°C); 0.56 mM for H2O2 (mutant enzyme R108A/W111F, peroxidase activity, at pH 4.5 and 25°C); 0.92 mM for H2O2 (mutant enzyme R108A/W111F/D141A, peroxidase activity, at pH 4.5 and 25°C); 0.98 mM for H2O2 (mutant enzyme R108K, peroxidase activity, at pH 4.5 and 25°C); 3.7 mM for H2O2 (wild type enzyme, catalase activity, at pH 7.0 and 37°C); 13 mM for H2O2 (mutant enzyme R108A, catalase activity, at pH 7.0 and 37°C); 32 mM for H2O2 (mutant enzyme R108A/D141A, catalase activity, at pH 7.0 and 37°C); 35 mM for H2O2 (mutant enzyme R108A/W111F/D141A, catalase activity, at pH 7.0 and 37°C); 36 mM for H2O2 (mutant enzyme R108A/W111F, catalase activity, at pH 7.0 and 37°C); 60 mM for H2O2 (mutant enzyme D141A, catalase activity, at pH 7.0 and 37°C); 75 mM for H2O2 (mutant enzyme D141E, catalase activity, at pH 7.0 and 37°C); 95 mM for H2O2 (mutant enzyme D141N, catalase activity, at pH 7.0 and 37°C); 180 mM for H2O2 (mutant enzyme R108K, catalase activity, at pH 7.0 and 37°C)
kcat: 0.22 s-1 for H2O2 (mutant enzyme R108A/W111F, peroxidase activity, at pH 4.5 and 25°C); 0.29 s-1 for H2O2 (mutant enzyme R108A/W111F/D141A, peroxidase activity, at pH 4.5 and 25°C); 3.8 s-1 for H2O2 (mutant enzyme R108K, peroxidase activity, at pH 4.5 and 25°C); 5.9 s-1 for H2O2 (mutant enzyme R108A/D141A, peroxidase activity, at pH 4.5 and 25°C); 7.3 s-1 for H2O2 (mutant enzyme D141E, peroxidase activity, at pH 4.5 and 25°C); 8.2 s-1 for H2O2 (mutant enzyme D141A, peroxidase activity, at pH 4.5 and 25°C); 8.2 s-1 for H2O2 (mutant enzyme R108A, peroxidase activity, at pH 4.5 and 25°C); 9.8 s-1 for H2O2 (mutant enzyme D141N, peroxidase activity, at pH 4.5 and 25°C); 14.4 s-1 for H2O2 (wild type enzyme, peroxidase activity, at pH 4.5 and 25°C); 32 s-1 for H2O2 (mutant enzyme R108A/W111F/D141A, catalase activity, at pH 7.0 and 37°C); 34 s-1 for H2O2 (mutant enzyme R108A/W111F, catalase activity, at pH 7.0 and 37°C); 265 s-1 for H2O2 (mutant enzyme D141A, catalase activity, at pH 7.0 and 37°C); 1190 s-1 for H2O2 (mutant enzyme D141N, catalase activity, at pH 7.0 and 37°C); 1950 s-1 for H2O2 (mutant enzyme R108A, catalase activity, at pH 7.0 and 37°C); 2110 s-1 for H2O2 (mutant enzyme R108K, catalase activity, at pH 7.0 and 37°C); 4620 s-1 for H2O2 (mutant enzyme R108A/D141A, catalase activity, at pH 7.0 and 37°C); 5680 s-1 for H2O2 (wild type enzyme, catalase activity, at pH 7.0 and 37°C); 6140 s-1 for H2O2 (mutant enzyme D141E, catalase activity, at pH 7.0 and 37°C)
kcat/KM: 0.32 mM-1 s-1 for H2O2 (mutant enzyme R108A/W111F/D141A, peroxidase activity, at pH 4.5 and 25°C); 0.39 mM-1 s-1 for H2O2 (mutant enzyme R108A/W111F, peroxidase activity, at pH 4.5 and 25°C); 0.9 mM-1 s-1 for H2O2 (mutant enzyme R108A/W111F, catalase activity, at pH 7.0 and 37°C); 0.9 mM-1 s-1 for H2O2 (mutant enzyme R108A/W111F/D141A, catalase activity, at pH 7.0 and 37°C); 1.3 mM-1 s-1 for H2O2 (mutant enzyme D141N, catalase activity, at pH 7.0 and 37°C); 3.9 mM-1 s-1 for H2O2 (mutant enzyme R108K, peroxidase activity, at pH 4.5 and 25°C); 4.4 mM-1 s-1 for H2O2 (mutant enzyme D141A, catalase activity, at pH 7.0 and 37°C); 8.2 mM-1 s-1 for H2O2 (mutant enzyme D141E, catalase activity, at pH 7.0 and 37°C); 12 mM-1 s-1 for H2O2 (mutant enzyme R108K, catalase activity, at pH 7.0 and 37°C); 16 mM-1 s-1 for H2O2 (mutant enzyme R108A, peroxidase activity, at pH 4.5 and 25°C); 22 mM-1 s-1 for H2O2 (mutant enzyme R108A/D141A, peroxidase activity, at pH 4.5 and 25°C); 43 mM-1 s-1 for H2O2 (mutant enzyme D141A, peroxidase activity, at pH 4.5 and 25°C); 46 mM-1 s-1 for H2O2 (wild type enzyme, peroxidase activity, at pH 4.5 and 25°C); 61 mM-1 s-1 for H2O2 (mutant enzyme D141E, peroxidase activity, at pH 4.5 and 25°C); 110 mM-1 s-1 for H2O2 (mutant enzyme D141N, peroxidase activity, at pH 4.5 and 25°C); 140 mM-1 s-1 for H2O2 (mutant enzyme R108A/D141A, catalase activity, at pH 7.0 and 37°C); 150 mM-1 s-1 for H2O2 (mutant enzyme R108A, catalase activity, at pH 7.0 and 37°C); 1500 mM-1 s-1 for H2O2 (wild type enzyme, catalase activity, at pH 7.0 and 37°C)
Variants: D141A (the mutant shows decreased catalase and peroxidase activities); D141E (the mutant retains normal catalase activity and decreased peroxidase activity); D141N (the mutant shows decreased catalase and peroxidase activities); R108A (the mutation causes a reduction in catalase activity to 35% of native levels and a decrease in peroxidase activity); R108A/D141A (the mutant exhibits near normal catalase activity (82% of native) and decreased peroxidase activity); R108A/W111F (the mutant shows stronglydecreased catalase and peroxidase activities); R108A/W111F/D141A (the mutant shows strongly decreased catalase and peroxidase activities); R108K (the mutant shows decreased catalase and peroxidase activities)
Crystal structure: mutant enzyme D141E
Names used: KatG

Di Gennaro, P.; Bargna, A.; Bruno, F.; Sello, G. Purification of recombinant catalase-peroxidase HPI from E. coli and its application in enzymatic polymerization reactions (2014), Appl. Microbiol. Biotechnol., 98, 1119-1126.
Organisms: Escherichia coli, Escherichia coli DSM 1576
Protein: katG (B1IVD5) [Escherichia coli, Escherichia coli DSM 1576]
Substrates and products: 3-methoxyphenol + H2O2 -> ? + H2O (about 90% conversion; product: products are oligomers of different weight, i.g. of 27 monomer units and of 23 monomer units) [Escherichia coli, Escherichia coli DSM 1576]; aniline + H2O2 -> ? + H2O (about 25% conversion) [Escherichia coli, Escherichia coli DSM 1576]; catechol + H2O2 -> ? + H2O (about 90% conversion; product: products are oligomers of 7 monomer units) [Escherichia coli, Escherichia coli DSM 1576]; o-dianisidine + H2O2 -> ? + H2O [Escherichia coli, Escherichia coli DSM 1576]; phenol + H2O2 -> ? + H2O (about 90% conversion; product: products are oligomers of different weight, i.g. of 27 monomer units and of 23 monomer units) [Escherichia coli, Escherichia coli DSM 1576]
Expression: up-regulated (addition of 0.5 mM Fe(II)-citrate to culture liquid results in 36% increase in enzyme, substrate o-dianisidine) [Escherichia coli]
Storage: -20°C, 10 mM phosphate buffer, loss of activtiy [Escherichia coli]; -20°C, Tris-HCl buffer, stable [Escherichia coli]
Cloning: expression in Escherichia coli [Escherichia coli]
Purification: recombinant protein [Escherichia coli]
Names used: HPI [Escherichia coli]; KatG [Escherichia coli]

Ndontsa, E.N.; Moore, R.L.; Goodwin, D.C. Stimulation of KatG catalase activity by peroxidatic electron donors (2012), Arch. Biochem. Biophys., 525, 215-222.
Organisms: Mycobacterium tuberculosis
Substrates and products: 2 H2O2 -> O2 + 2 H2O; 2,2'-azino-bis(3-ethylbenzthiazoline-6-sulfonic acid) + H2O2 -> ? + H2O; 3,3',5,5'-tetramethylbenzidine + H2O2 -> ? + H2O; ascorbate + H2O2 -> monodehydroascorbate + H2O; chlorpromazine + H2O2 -> ? + H2O; presence of a low- and high-KM component for catalase activity at pH 5.0. Electron donors increase the apparent kcat for the low-KM component. During stimulated catalase activity, less than 0.008 equivalents of oxidized donor accumulate for every H2O2 consumed. A Fe(III)-O2 radical anion-like intermediate dominates during donor-stimulated catalatic turnover, and this intermediate converts directly to the ferric state upon depletion of H2O2; N,N,N',N'-tetramethyl-p-phenylenediamine + H2O2 -> ? + H2O; o-dianisidine + H2O2 -> ? + H2O; pyrogallol + H2O2 -> ? + H2O
KM: 0.13 mM for ascorbate (pH 5.0, 23°C); 0.2 mM for pyrogallol (pH 5.0, 23°C); 0.49 mM for o-Dianisidine (pH 5.0, 23°C); 0.7 mM for 3,3',5,5'-tetramethylbenzidine (pH 5.0, 23°C); 0.8 mM for H2O2 (no electron donor present, pH 5.0, 23°C); 0.83 mM for 2,2'-azino-bis(3-ethylbenzthiazoline-6-sulfonic acid) (pH 5.0, 23°C); 1.1 mM for chlorpromazine (pH 5.0, 23°C); 1.2 mM for N,N,N',N'-tetramethyl-p-phenylenediamine (pH 5.0, 23°C)
kcat: 520 s-1 for ascorbate (pH 5.0, 23°C); 570 s-1 for H2O2 (no electron donor present, pH 5.0, 23°C); 630 s-1 for pyrogallol (pH 5.0, 23°C); 3300 s-1 for 2,2'-azino-bis(3-ethylbenzthiazoline-6-sulfonic acid) (pH 5.0, 23°C); 5220 s-1 for 3,3',5,5'-tetramethylbenzidine (pH 5.0, 23°C); 5600 s-1 for o-Dianisidine (pH 5.0, 23°C); 7012 s-1 for N,N,N',N'-tetramethyl-p-phenylenediamine (pH 5.0, 23°C); 7940 s-1 for chlorpromazine (pH 5.0, 23°C)
kcat/KM: 710 mM-1 s-1 for H2O2 (no electron donor present, pH 5.0, 23°C); 1200 mM-1 s-1 for o-Dianisidine (pH 5.0, 23°C); 3200 mM-1 s-1 for pyrogallol (pH 5.0, 23°C); 3900 mM-1 s-1 for ascorbate (pH 5.0, 23°C); 4000 mM-1 s-1 for 2,2'-azino-bis(3-ethylbenzthiazoline-6-sulfonic acid) (pH 5.0, 23°C); 6000 mM-1 s-1 for N,N,N',N'-tetramethyl-p-phenylenediamine (pH 5.0, 23°C); 7200 mM-1 s-1 for chlorpromazine (pH 5.0, 23°C); 7400 mM-1 s-1 for 3,3',5,5'-tetramethylbenzidine (pH 5.0, 23°C)
Cloning: expression in Escherichia coli
Names used: KatG

Ivancich, A.; Donald, L.J.; Villanueva, J.; Wiseman, B.; Fita, I.; Loewen, P.C. Spectroscopic and kinetic investigation of the reactions of peroxyacetic acid with Burkholderia pseudomallei catalase-peroxidase, KatG (2013), Biochemistry, 52, 7271-7282.
Organisms: Burkholderia pseudomallei
Substrates and products: peroxyacetic acid -> ? (product: in the absence of peroxidatic one-electron donors, the ferryl intermediates generated with a low excess of peroxyacetic acid slowly decay to the ferric resting state after several minutes. The Fe(IV)=O Trp330 radical cation, Fe(IV)=O Trp139 radical, and Fe(IV)=O Trp153 radical intermediates of the peroxidase-like cycle, formed with a low excess of peroxyacetic acid at low temperature, are also generated with a high excess of peroxyacetic acid at room temperature. Under high excess conditions, there is a rapid conversion to a persistent Fe(IV)=O intermediate. Specific tryptophan residues including W330, W139, and W153, methionine residues including Met264 of the M-Y-W adduct, and cysteine residues are either modified with one, two, or three oxygen atoms or cannot be identified in the spectrum because of other undetermined modifications. These oxidized residues are the source of electrons used to reduce the excess of peroxyacetic acid to acetic acid and return the enzyme to the ferric state)
Cloning: expression in Escherichia coli

Wang, Y.; Goodwin, D.C. Integral role of the I-helix in the function of the "inactive" C-terminal domain of catalase-peroxidase (KatG) (2013), Biochim. Biophys. Acta, 1834, 362-371.
Organisms: Mycobacterium tuberculosis
Substrates and products: 2,2'-azino-bis(3-ethylbenzthiazoline-6-sulfonic acid) + H2O2 -> ? + H2O
KM: 1.2 mM for 2,2'-azino-bis(3-ethylbenzthiazoline-6-sulfonic acid) (mutant E695A/Y697A, pH 7.0, 23°C); 1.9 mM for 2,2'-azino-bis(3-ethylbenzthiazoline-6-sulfonic acid) (mutant Y697A, pH 7.0, 23°C); 2.2 mM for 2,2'-azino-bis(3-ethylbenzthiazoline-6-sulfonic acid) (mutant L690A/R691A/E695A/Y697A, pH 7.0, 23°C); 2.4 mM for 2,2'-azino-bis(3-ethylbenzthiazoline-6-sulfonic acid) (wild-type, N- and C-terminal domain separately expressed, pH 7.0, 23°C); 2.7 mM for 2,2'-azino-bis(3-ethylbenzthiazoline-6-sulfonic acid) (mutant L690A/R691A, pH 7.0, 23°C); 2.7 mM for 2,2'-azino-bis(3-ethylbenzthiazoline-6-sulfonic acid) (mutant R691A, pH 7.0, 23°C); 2.9 mM for 2,2'-azino-bis(3-ethylbenzthiazoline-6-sulfonic acid) (mutant E695A, pH 7.0, 23°C); 3.3 mM for 2,2'-azino-bis(3-ethylbenzthiazoline-6-sulfonic acid) (mutant L690A/R691A, N- and C-terminal domain separately expressed, pH 7.0, 23°C); 3.6 mM for 2,2'-azino-bis(3-ethylbenzthiazoline-6-sulfonic acid) (mutant E695A, N- and C-terminal domain separately expressed, pH 7.0, 23°C); 4 mM for 2,2'-azino-bis(3-ethylbenzthiazoline-6-sulfonic acid) (mutant R691A, N- and C-terminal domain separately expressed, pH 7.0, 23°C); 4.5 mM for 2,2'-azino-bis(3-ethylbenzthiazoline-6-sulfonic acid) (wild-type, pH 7.0, 23°C); 6 mM for 2,2'-azino-bis(3-ethylbenzthiazoline-6-sulfonic acid) (mutant Y697A, N- and C-terminal domain separately expressed, pH 7.0, 23°C)
kcat: 160 s-1 for 2,2'-azino-bis(3-ethylbenzthiazoline-6-sulfonic acid) (mutant L690A/R691A/E695A/Y697A, pH 7.0, 23°C); 1020 s-1 for 2,2'-azino-bis(3-ethylbenzthiazoline-6-sulfonic acid) (mutant E695A/Y697A, pH 7.0, 23°C); 1050 s-1 for 2,2'-azino-bis(3-ethylbenzthiazoline-6-sulfonic acid) (mutant Y697A, N- and C-terminal domain separately expressed, pH 7.0, 23°C); 2200 s-1 for 2,2'-azino-bis(3-ethylbenzthiazoline-6-sulfonic acid) (mutant E695A, N- and C-terminal domain separately expressed, pH 7.0, 23°C); 2700 s-1 for 2,2'-azino-bis(3-ethylbenzthiazoline-6-sulfonic acid) (mutant L690A/R691A, N- and C-terminal domain separately expressed, pH 7.0, 23°C); 3500 s-1 for 2,2'-azino-bis(3-ethylbenzthiazoline-6-sulfonic acid) (mutant R691A, N- and C-terminal domain separately expressed, pH 7.0, 23°C); 4000 s-1 for 2,2'-azino-bis(3-ethylbenzthiazoline-6-sulfonic acid) (wild-type, N- and C-terminal domain separately expressed, pH 7.0, 23°C); 4800 s-1 for 2,2'-azino-bis(3-ethylbenzthiazoline-6-sulfonic acid) (mutant L690A/R691A, pH 7.0, 23°C); 6800 s-1 for 2,2'-azino-bis(3-ethylbenzthiazoline-6-sulfonic acid) (mutant R691A, pH 7.0, 23°C); 8300 s-1 for 2,2'-azino-bis(3-ethylbenzthiazoline-6-sulfonic acid) (mutant Y697A, pH 7.0, 23°C); 8900 s-1 for 2,2'-azino-bis(3-ethylbenzthiazoline-6-sulfonic acid) (mutant E695A, pH 7.0, 23°C); 11500 s-1 for 2,2'-azino-bis(3-ethylbenzthiazoline-6-sulfonic acid) (wild-type, pH 7.0, 23°C)
kcat/KM: 70 mM-1 s-1 for 2,2'-azino-bis(3-ethylbenzthiazoline-6-sulfonic acid) (mutant L690A/R691A/E695A/Y697A, pH 7.0, 23°C); 200 mM-1 s-1 for 2,2'-azino-bis(3-ethylbenzthiazoline-6-sulfonic acid) (mutant Y697A, N- and C-terminal domain separately expressed, pH 7.0, 23°C); 600 mM-1 s-1 for 2,2'-azino-bis(3-ethylbenzthiazoline-6-sulfonic acid) (mutant E695A, N- and C-terminal domain separately expressed, pH 7.0, 23°C); 800 mM-1 s-1 for 2,2'-azino-bis(3-ethylbenzthiazoline-6-sulfonic acid) (mutant L690A/R691A, N- and C-terminal domain separately expressed, pH 7.0, 23°C); 850 mM-1 s-1 for 2,2'-azino-bis(3-ethylbenzthiazoline-6-sulfonic acid) (mutant E695A/Y697A, pH 7.0, 23°C); 900 mM-1 s-1 for 2,2'-azino-bis(3-ethylbenzthiazoline-6-sulfonic acid) (mutant R691A, N- and C-terminal domain separately expressed, pH 7.0, 23°C); 1700 mM-1 s-1 for 2,2'-azino-bis(3-ethylbenzthiazoline-6-sulfonic acid) (mutant L690A/R691A, pH 7.0, 23°C); 1700 mM-1 s-1 for 2,2'-azino-bis(3-ethylbenzthiazoline-6-sulfonic acid) (wild-type, N- and C-terminal domain separately expressed, pH 7.0, 23°C); 2500 mM-1 s-1 for 2,2'-azino-bis(3-ethylbenzthiazoline-6-sulfonic acid) (mutant R691A, pH 7.0, 23°C); 2500 mM-1 s-1 for 2,2'-azino-bis(3-ethylbenzthiazoline-6-sulfonic acid) (wild-type, pH 7.0, 23°C); 3100 mM-1 s-1 for 2,2'-azino-bis(3-ethylbenzthiazoline-6-sulfonic acid) (mutant E695A, pH 7.0, 23°C); 4400 mM-1 s-1 for 2,2'-azino-bis(3-ethylbenzthiazoline-6-sulfonic acid) (mutant Y697A, pH 7.0, 23°C)
Variants: E695A (only subtle variations in spectroscopic and catalytic properties of the enzyme, substantial decrease in the rate and extent of KatG N-terminal domain reactivation); E695A/Y697A (substantial increase in hexa-coordinate low-spin heme and diminished enzyme activity, complete loss of the capacity for the reactivation of the N-terminal domain); L690A/R691A (substantial increase in hexa-coordinate low-spin heme and diminished enzyme activity, complete loss of the capacity for the reactivation of the N-terminal domain); L690A/R691A/E695A/Y697A (substantial increase in hexa-coordinate low-spin heme and diminished enzyme activity, complete loss of the capacity for the reactivation of the N-terminal domain); R691A (only subtle variations in spectroscopic and catalytic properties of the enzyme, substantial decrease in the rate and extent of KatG N-terminal domain reactivation); Y697A (only subtle variations in spectroscopic and catalytic properties of the enzyme, substantial decrease in the rate and extent of KatG N-terminal domain reactivation)

Sangar, S.; Pal, M.; Moon, L.S.; Jolly, R.S. A catalase-peroxidase for oxidation of beta-lactams to their (R)-sulfoxides (2012), Biores. Technol., 115, 102-110.
Organisms: Bacillus pumilus
Substrates and products: 2 H2O2 -> O2 + 2 H2O; 2,2'-azino-bis(3-ethylbenzthiazoline-6-sulfonic acid) + H2O2 -> ? + H2O; penicillin G + H2O2 -> penicillin G (R)-sulfoxide + H2O
Cofactors: heme
Inhibitors (-): hydroxylamine (0.05 mM, 80% inhibition of peroxidase activity, 88% inhibition of catalyse activity); KCN (0.05 mM, 30% inhibition of peroxidase activity, 22% inhibition of catalyse activity); Sodium azide (25 mM, 30% inhibition of peroxidase activity, 100% inhibition of catalyse activity)
KM: 3.82 mM for H2O2 (catalase activity, pH 7.0, 37°C)
kcat/KM: 1300 mM-1 s-1 for H2O2 (catalase activity, pH 7.0, 37°C)
Specific activity: 743 µmol/min/mg (peroxidase activity, pH 7.0, 37°C); 818 µmol/min/mg (catalase activity, pH 7.0, 37°C)
Subunits: monomer (1 * 62400, SDS-PAGE, 1 * 62140, MALDI-TOF)
Molecular weight: 62000 Da (gel filtration); 62140 Da (1 * 62400, SDS-PAGE, 1 * 62140, MALDI-TOF); 62400 Da (1 * 62400, SDS-PAGE, 1 * 62140, MALDI-TOF)
pH optimum: 7
pH range: 6.5-8 (more than 75% of maximum activity within)
Temperature optimum: 37 °C
Thermal stability: 40 °C (sharp decrease in activity above)
Application: synthesis (biocatalytic method for stereoselective oxidation of beta-lactams, such as penicillin-G, penicillin-V and cephalosporin-G to their (R)-sulfoxides)

Zamocky, M.; Garcia-Fernandez, Q.; Gasselhuber, B.; Jakopitsch, C.; Furtmueller, P.G.; Loewen, P.C.; Fita, I.; Obinger, C.; Carpena, X. High conformational stability of secreted eukaryotic catalase-peroxidases: answers from first crystal structure and unfolding studies (2012), J. Biol. Chem., 287, 32254-32262.
Organisms: Pyricularia grisea, Pyricularia grisea ATCC MYA-4617
Protein: KATG2 (A4QUT2) [Pyricularia grisea, Pyricularia grisea ATCC MYA-4617]
Substrates and products: 2 H2O2 -> O2 + 2 H2O [Pyricularia grisea, Pyricularia grisea ATCC MYA-4617]
Cofactors: heme [Pyricularia grisea]
KM: 3.03 mM for H2O2 (mutant C55A, pH not specified in the publication, temperature not specified in the publication) [Pyricularia grisea]; 3.21 mM for H2O2 (mutant C55A/C74A, pH not specified in the publication, temperature not specified in the publication) [Pyricularia grisea]; 3.52 mM for H2O2 (mutant C26A/C74A, pH not specified in the publication, temperature not specified in the publication) [Pyricularia grisea]; 3.66 mM for H2O2 (mutant C74A, pH not specified in the publication, temperature not specified in the publication) [Pyricularia grisea]; 3.84 mM for H2O2 (wild-type, pH not specified in the publication, temperature not specified in the publication) [Pyricularia grisea]
kcat: 6446 s-1 for H2O2 (wild-type, pH not specified in the publication, temperature not specified in the publication) [Pyricularia grisea]; 6729 s-1 for H2O2 (mutant C55A/C74A, pH not specified in the publication, temperature not specified in the publication) [Pyricularia grisea]; 6745 s-1 for H2O2 (mutant C55A, pH not specified in the publication, temperature not specified in the publication) [Pyricularia grisea]; 7113 s-1 for H2O2 (mutant C26A/C74A, pH not specified in the publication, temperature not specified in the publication) [Pyricularia grisea]; 7565 s-1 for H2O2 (mutant C74A, pH not specified in the publication, temperature not specified in the publication) [Pyricularia grisea]
kcat/KM: 1680 mM-1 s-1 for H2O2 (wild-type, pH not specified in the publication, temperature not specified in the publication) [Pyricularia grisea]; 1880 mM-1 s-1 for H2O2 (mutant C26A/C74A, pH not specified in the publication, temperature not specified in the publication) [Pyricularia grisea]; 1880 mM-1 s-1 for H2O2 (mutant C55A/C74A, pH not specified in the publication, temperature not specified in the publication) [Pyricularia grisea]; 2020 mM-1 s-1 for H2O2 (mutant C74A, pH not specified in the publication, temperature not specified in the publication) [Pyricularia grisea]; 2170 mM-1 s-1 for H2O2 (mutant C55A, pH not specified in the publication, temperature not specified in the publication) [Pyricularia grisea]
Variants: C26A/C74A (kinetic constants similar to wild-type, decrease in melting temperature due to loss of disulfide bridge) [Pyricularia grisea]; C55A (kinetic constants similar to wild-type, decrease in melting temperature due to loss of disulfide bridge) [Pyricularia grisea]; C55A/C74A (kinetic constants similar to wild-type, decrease in melting temperature due to loss of disulfide bridge) [Pyricularia grisea]; C74A (kinetic constants similar to wild-type, decrease in melting temperature due to loss of disulfide bridge) [Pyricularia grisea]
Subunits: dimer (2 * 85000, SDS-PAGE, recombinant protein with His-tag) [Pyricularia grisea]
Molecular weight: 85000 Da (2 * 85000, SDS-PAGE, recombinant protein with His-tag) [Pyricularia grisea]; 170000 Da (PAGE) [Pyricularia grisea]
Thermal stability: 50 °C (mutants C55A, C74A, C55A/C74A, C26A/C74A, melting temperature) [Pyricularia grisea]; 60 °C (wild-type, melting temperature) [Pyricularia grisea]
Crystal structure: to 1.55 A resolution. Structure reveals a wrapping at the dimer interface of the N-terminal elongations from the two subunits and cysteine residues that cross-link the two subunits [Pyricularia grisea]
Cloning: expression in Escherichia coli [Pyricularia grisea]
Names used: CP 2 [Pyricularia grisea]

Zhao, X.; Khajo, A.; Jarrett, S.; Suarez, J.; Levitsky, Y.; Burger, R.M.; Jarzecki, A.A.; Magliozzo, R.S. Specific function of the Met-Tyr-Trp adduct radical and residues Arg-418 and Asp-137 in the atypical catalase reaction of catalase-peroxidase KatG (2012), J. Biol. Chem., 287, 37057-37065.
Organisms: Mycobacterium tuberculosis
Substrates and products: interaction between the side chain of residue Arg418 and Tyr229 in the adduct radical formed from covalently linked side chains of conserved amino acids Met255, Tyr229, and Trp107 favors reaction of the radical with the adjacent dioxyheme intermediate present throughout turnover. Release of molecular oxygen and regeneration of resting enzyme are thereby catalyzed in the last step of a proposed catalase reaction
Variants: D137S (in the presence of H2O2, the adduct radical formed from covalently linked side chains of conserved amino acids Met255, Tyr229, and Trp107 is formed normally, but mutant is defective in forming dioxyheme and lacks catalase activity. Mutant exhibits a coincidence between adduct radical persistence and H2O2 consumption as a function of time, and enhanced subunit oligomerization during turnover); R418L (mutant is catalase deficient but exhibits normal formation of the adduct radical formed from covalently linked side chains of conserved amino acids Met255, Tyr229, and Trp107 and dioxyheme. Mutant exhibits a coincidence between adduct radical persistence and H2O2 consumption as a function of time, and enhanced subunit oligomerization during turnover)

Kudalkar, S.N.; Campbell, R.A.; Li, Y.; Varnado, C.L.; Prescott, C.; Goodwin, D.C. Enhancing the peroxidatic activity of KatG by deletion mutagenesis (2012), J. Inorg. Biochem., 116, 106-115.
Organisms: Escherichia coli
Substrates and products: 2 H2O2 -> O2 + 2 H2O; 2,2'-azino-bis(3-ethylbenzthiazoline-6-sulfonic acid) + H2O2 -> ? + H2O
KM: 0.043 mM for 2,2'-azino-bis(3-ethylbenzthiazoline-6-sulfonic acid) (mutant Y22F, pH 5.0, 23°C); 0.086 mM for 2,2'-azino-bis(3-ethylbenzthiazoline-6-sulfonic acid) (mutant DELTA200-214, pH 5.0, 23°C); 0.31 mM for 2,2'-azino-bis(3-ethylbenzthiazoline-6-sulfonic acid) (wild-type, pH 5.0, 23°C); 1.06 mM for 2,2'-azino-bis(3-ethylbenzthiazoline-6-sulfonic acid) (mutant DELTAL193-N228, pH 5.0, 23°C); 1.2 mM for 2,2'-azino-bis(3-ethylbenzthiazoline-6-sulfonic acid) (mutant DELTA209-228, pH 5.0, 23°C)
kcat: 50.2 s-1 for 2,2'-azino-bis(3-ethylbenzthiazoline-6-sulfonic acid) (mutant DELTA200-214, pH 5.0, 23°C); 83 s-1 for 2,2'-azino-bis(3-ethylbenzthiazoline-6-sulfonic acid) (wild-type, pH 5.0, 23°C); 97 s-1 for 2,2'-azino-bis(3-ethylbenzthiazoline-6-sulfonic acid) (mutant Y22F, pH 5.0, 23°C); 740 s-1 for 2,2'-azino-bis(3-ethylbenzthiazoline-6-sulfonic acid) (mutant DELTAL193-N228, pH 5.0, 23°C); 1100 s-1 for 2,2'-azino-bis(3-ethylbenzthiazoline-6-sulfonic acid) (mutant DELTA209-228, pH 5.0, 23°C); 9600 s-1 for H2O2 (mutant DELTA200-214, catalase activity, pH 7.0, 23°C); 11000 s-1 for H2O2 (wild-type, catalase activity, pH 7.0, 23°C)
kcat/KM: 270 mM-1 s-1 for 2,2'-azino-bis(3-ethylbenzthiazoline-6-sulfonic acid) (wild-type, pH 5.0, 23°C); 580 mM-1 s-1 for 2,2'-azino-bis(3-ethylbenzthiazoline-6-sulfonic acid) (mutant DELTA200-214, pH 5.0, 23°C); 750 mM-1 s-1 for 2,2'-azino-bis(3-ethylbenzthiazoline-6-sulfonic acid) (mutant DELTAL193-N228, pH 5.0, 23°C); 960 mM-1 s-1 for 2,2'-azino-bis(3-ethylbenzthiazoline-6-sulfonic acid) (mutant DELTA209-228, pH 5.0, 23°C); 2300 mM-1 s-1 for 2,2'-azino-bis(3-ethylbenzthiazoline-6-sulfonic acid) (mutant Y22F, pH 5.0, 23°C)
Variants: DELTA200-214 (mutation eliminates catalase activity, but variant is substantially more active as peroxidase); DELTA209-228 (variant is substantially more active as peroxidase); DELTAL193-N228 (mutant lacking Large Loop1, mutation eliminates catalase activity, but variant is substantially more active as peroxidase); Y226F (mutation eliminates catalase activity, but variant is substantially more active as peroxidase)